# SMOX
Organism: Homo sapiens
Identifier: Q9NWM0
Protein name: Spermine oxidase

Regulation collected from pathway and interaction resources:
AR (Androgen receptor) regulates transcription of SMOX [HTRIdb; PMID 20610535]
FOXP3 (Forkhead box protein P3) regulates transcription of SMOX [HTRIdb; PMID 20554955]
hsa-let-7a targets the mRNA of SMOX [miRecords; PMID 19939273]
hsa-let-7d targets the mRNA of SMOX [miRecords; PMID 19939273]
Small molecules without a cited paper, each acts on SMOX: 3009 [CancerDrugsDB]

Intercellular roles and location: intracellular, transmembrane